Organism: Leptotrichia buccalis (strain ATCC 14201 / DSM 1135 / JCM 12969 / NCTC 10249 / C-1013-b)

Member: 6-phospho-alpha-glucosidase, gene pagL (Lebu_1525), UniProt C7NB67, EC 3.2.1.-
  Cofactors: NAD(+), Mn(2+)
  Function: In vitro, readily hydrolyzes p-nitrophenyl-alpha-D-glucopyranoside 6-phosphate (pNPalphaG6P), a chromogenic analog of the phosphorylated isomers of sucrose. In vivo, is probably involved in the degradation of the 6-phosphate derivatives of the sucrose isomers trehalulose, turanose, maltulose and palatinose, catalyzing their hydrolysis into glucose 6-phosphate (G6P) and fructose, which allows the bacterium to use these sugars as energy sources for growth. Is not able to hydrolyze the C2 or C4 chromogenic stereomers (i.e. pNPalpha-mannopyranoside-6P and pNPalpha-galactopyranoside-6P, respectively).

Pathway: palatinose degradation (glycan degradation) in Leptotrichia buccalis (strain ATCC 14201 / DSM 1135 / JCM 12969 / NCTC 10249 / C-1013-b).
